Caption: Schematic diagram of metabolic pathways in T cells. During T cell activation and rapid proliferation, glycolytic metabolism is enhanced by increases in glycolytic transporters such as GLUT-1. This increases glycolytically derived pyruvate conversion to acetyl-CoA, which is further converted to citrate within the TCA cycle. In the activated T cells, citrate is exported into the cytoplasm, where it is converted back to acetyl-CoA for use in the mevalonate pathway to synthesise cholesterol. To balance the export of citrate out of the TCA cycle, glutamine transporters are also upregulated. TCR, T-cell receptor; CAR, chimeric antigen receptor; MCT1, monocarboxylate transporter 1; GLUT1, glucose transporter 1; ASCT2, alanine-serine-cysteine transporter 2; G6P, glucose 6-phosphate; PEP, phosphoenolpyruvate; FPP, farnesyl diphosphate; TCA, Tricarboxylic acid cycle.
Paper: Metabolic and Mitochondrial Functioning in Chimeric Antigen Receptor (CAR)—T Cells. Ali Hosseini Rad S. M., et al. Cancers (Basel). 2021 Mar;13(6):1229. PMC8002030, F1
Pathway figure: Metabolic pathways in T cells
